Pathway figure: TGFB signaling pathway
Paper: The Roles of TGF-β Signaling in Cerebrovascular Diseases. Yizhe Zhang, et al. Front Cell Dev Biol. 2020;8:567682. PMC7530326, F1
Text mining of the figure suggests these Homo sapiens genes: GDF3, GDF1, GDF5, GDF9, GDF7, GDF6, BMPR2, BMP2, BMP4, TGFBR2, BMP6, BMP10, BMP7, BMP5, AMH, BMP15, GDF11, NODAL, ACVR2B, SMAD7, BAMBI, SMAD4, SMAD5, SMAD1, SMAD2, SMAD3, SMAD6, TRIM33

Caption: TGF-β signaling pathway. Activated TGF-β ligands with or without αVβ8 integrins bind at serine/threonine protein kinase type II receptors, sometimes with the assistance of the co-receptors such as endoglin. The type II receptors subsequently phosphorylate type I receptors to form a tetrameric receptor complex, which subsequently phosphorylates the SMAD2, SMAD3 or SMAD1, SMAD5, and SMAD8 to form a trimeric complex with SMAD4 in cytoplasm. The SMAD complex then translocates into nucleus and binds at special loci under the guidance of the SDTFs and LDTFs to initiate the transcriptional response. Besides, TRIM33, a modulator of TGF-β signaling, is able to regulate chromatin accessibility and remodeling. In addition to the canonical TGF-β signaling, there are SMAD-independent pathways, such as PI3K/Akt, MEK/ERK and MKK/JNK/MAPK downstream of the TGF-β receptors. TGF-β signaling is negatively regulated at multiple levels. Various ligand traps (noggin, chordin, follistatin, gremlin, coco, and cerberus) can prevent TGF-β ligands from binding to receptors, while FKBP12 and BAMBI can dock at cytoplasmic domain of TGF-β type I receptors to inhibit TGF-β signaling. In addition, inhibitory SMADs including SMAD6 and SMAD7 play a critical function in suppressing the SMAD-mediated signaling.
